SNORD91B (Homo sapiens): relations recorded in Comparative Toxicogenomics Database

SNORD91B is affected by aflatoxin B1 [PMID 27153756].